Asap1 (MGI:MGI:1342335)
GO-CAM causal activity model. Organism: Mus musculus.

Annotated activities:
- Asap1 has GTPase activator activity [direct assay: PMID 16431365]
- PR:000045553 acts causally upstream of or within positive regulation of podosome assembly (occurs in fibroblast) [mutant phenotype: PMID 17893324]
- Asap1 acts causally upstream of or within positive regulation of podosome assembly (occurs in fibroblast) [mutant phenotype: PMID 17893324]
- Asap1 acts causally upstream of or within negative regulation of dendritic spine development (occurs in neuron) [direct assay: PMID 23050017]
- Asap1 acts causally upstream of or within positive regulation of membrane tubulation [direct assay: PMID 16431365]
- Asap1 has phosphatidylserine binding [direct assay: PMID 16431365]
- Asap1 has protein binding; input Ptk2; occurs in fibroblast [physical interaction: PMID 17893324]
- Asap1 has protein binding; input Cttn; occurs in fibroblast [physical interaction: PMID 17893324]
- Asap1 has protein binding; input Arhgef2; occurs in fibroblast [physical interaction: PMID 21352810]
Other statements:
- Asap1 (located in cell projection membrane) [direct assay: PMID 16431365]
- Asap1 (located in dendritic spine (part of neuron)) [direct assay: PMID 23050017]
- Asap1 (located in podosome (part of fibroblast)) [direct assay: PMID 17893324]
- Asap1 (located in podosome (part of fibroblast)) [direct assay: PMID 21352810]